# MARK3
Organism: Homo sapiens

Complexes listed under this subunit:
MARK3 x2 [PDB; PDB:8uoh, PDB:8uok, PDB:3fe3, PDB:8uol, PDB:7p1l, PDB:2qnj]